smarcc1a (ZFIN:ZDB-GENE-080514-3)
Organism: Danio rerio
Type: Gene Ontology causal activity model

Annotated activities:
- smarcc1a acts causally upstream of or within definitive hemopoiesis [mutant phenotype: PMID 24240475]
- smarcc1a acts causally upstream of or within heart morphogenesis [mutant phenotype: PMID 28753627]
Other statements:
- smarcc1a (located in cytoplasm) [direct assay: PMID 28753627]
- smarcc1a (located in nucleus) [direct assay: PMID 28753627]